alpha-D-glucopyranosyl-(1->4)-[alpha-D-glucopyranosyl-(1->6)]-D-glucose (cpd23936) in ModelSEED biochemistry

formula C18H32O16, charge 0, mass 504.0; SMILES OC[C@H]1O[C@H](O[C@H]2[C@H](O)[C@@H](O)[C@@H](OC[C@H]3OC(O)[C@H](O)[C@@H](O)[C@@H]3O)O[C@@H]2CO)[C@H](O)[C@@H](O)[C@@H]1O; InChIKey QSESWLKFTMBIPZ-UCFFOQEWSA-N

Synonyms: isopanose

MetaCyc CPD-13564

Formed in:
- H2O + Pullulans <=> alpha-D-glucopyranosyl-(1->4)-[alpha-D-glucopyranosyl-(1->6)]-D-glucose (rxn17976, EC 3.2.1.57)
- H2O [inside] + ATP [inside] + alpha-D-glucopyranosyl-(1->4)-[alpha-D-glucopyranosyl-(1->6)]-D-glucose [outside] => ADP [inside] + Phosphate [inside] + H+ [inside] + alpha-D-glucopyranosyl-(1->4)-[alpha-D-glucopyranosyl-(1->6)]-D-glucose [inside] (rxn18545, EC 3.6.3.18)
- H2O + Pullulans <=> 2 alpha-D-glucopyranosyl-(1->4)-[alpha-D-glucopyranosyl-(1->6)]-D-glucose (rxn40778, EC 3.2.1.57)
- Sucrose + Brachiose <=> D-Fructose + alpha-D-glucopyranosyl-(1->4)-[alpha-D-glucopyranosyl-(1->6)]-D-glucose (rxn59705)